Otic vesicle morphogenesis enabled by sp5a Drer
Organism: Danio rerio
Type: Gene Ontology causal activity model
Gene products: sp5a, sp5l

Activities:
1. activity of sp5a [mutant phenotype: PMID 36244503]
   is causally upstream of or within otolith formation [mutant phenotype: PMID 36244503]
2. activity of sp5l [mutant phenotype: PMID 36244503]
   is causally upstream of or within otolith morphogenesis [mutant phenotype: PMID 36244503]